NAD(+) biosynthesis in Archaeoglobus fulgidus (strain ATCC 49558 / DSM 4304 / JCM 9628 / NBRC 100126 / VC-16)

Class: Cofactor biosynthesis

Sub-pathway: NAD(+) from deamido-NAD(+) (ammonia route)
Step 1 of 1: NH(3)-dependent NAD(+) synthetase, gene nadE (AF_1000), UniProt O29262, EC 6.3.1.5
  deamido-NAD(+) + NH4(+) + ATP = AMP + diphosphate + NAD(+) + H(+) [RHEA:21188]
  Function: Catalyzes the ATP-dependent amidation of deamido-NAD to form NAD. Uses ammonia as a nitrogen source.
  Evidence for the pathway: by sequence model

Sub-pathway: NAD(+) from nicotinamide D-ribonucleotide
Step 1 of 1: Nicotinamide-nucleotide adenylyltransferase, gene AF_2315, UniProt O27969, EC 2.7.7.1
  beta-nicotinamide D-ribonucleotide + ATP + H(+) = diphosphate + NAD(+) [RHEA:21360]
  Location: Cytoplasm

Sub-pathway: iminoaspartate from L-aspartate (dehydrogenase route)
Step 1 of 1: L-aspartate dehydrogenase, gene nadX (AF_1838), UniProt O28440, EC 1.4.1.21
  L-aspartate + NADP(+) + H2O = oxaloacetate + NH4(+) + NADPH + H(+) [RHEA:11784] PMID:16731057
  L-aspartate + NAD(+) + H2O = oxaloacetate + NH4(+) + NADH + H(+) [RHEA:11788] PMID:16731057
  Evidence for the pathway: curator inference (PMID:16731057)

Sub-pathway: nicotinate D-ribonucleotide from quinolinate
Step 1 of 1: Probable nicotinate-nucleotide pyrophosphorylase [carboxylating], gene nadC (AF_1839), UniProt O28439, EC 2.4.2.19
  nicotinate beta-D-ribonucleotide + CO2 + diphosphate = quinolinate + 5-phospho-alpha-D-ribose 1-diphosphate + 2 H(+) [RHEA:12733]
